# References for The 6TMS Ni2+ uptake transporter (HupE-UreJ) Family (TC 2.A.99)

Albareda, M., A. Rodrigue, B. Brito, T. Ruiz-Argüeso, J. Imperial, M.A. Mandrand-Berthelot, and J. Palacios. (2015). Rhizobium leguminosarum HupE is a highly-specific diffusion facilitator for nickel uptake. Metallomics 7: 691-701.
Brito, B., R.I. Prieto, E. Cabrera, M.A. Mandrand-Berthelot, J. Imperial, T. Ruiz-Argüeso, and J.M. Palacios. (2010). Rhizobium leguminosarum hupE encodes a nickel transporter required for hydrogenase activity. J. Bacteriol. 192: 925-935.
Rowińska-Żyrek, M. (2017). Metal interactions with the transmembrane region of HupE Ni2+ transporter explain its efficiency. J Inorg Biochem 180: 33-38. [Epub: Ahead of Print]